ROBO3 (Homo sapiens): relations recorded in Comparative Toxicogenomics Database
This database curates links between chemicals and genes. Its gene-to-gene pairs are inferred by rule, often only because both genes are linked to the same chemical, so the cited papers may not show a direct effect.

ROBO3 has its expression controlled by NOG [PMID 27188386]; TGFB1 [PMID 30165855].
ROBO3 has its state changed by CXCL8 [PMID 25435355, 28238931]; HSPA1A [PMID 25435355, 31730894].
ROBO3 is affected by 17beta-estradiol [PMID 30165855]; 2,3,7,8-tetrachlorodibenzodioxine [PMID 29704546, 32109520]; Arsenic [PMID 25304211]; CGP 52608 [PMID 28238834]; N(alpha)-methyl-L-tryptophan [PMID 31054353]; N-methyl-4-phenylpyridinium [PMID 24810058]; Resveratrol [PMID 23557933]; acrylamide [PMID 32763439]; aflatoxin B1 [PMID 30157460]; all-trans-retinoic acid [PMID 23724009]; benzo[a]pyrene [PMID 25435355, 27901495]; copper(II) sulfate [PMID 19549813]; cytarabine [PMID 21198554]; dorsomorphin [PMID 27188386]; etoposide [PMID 21527772]; folic acid [PMID 21867686]; ivermectin [PMID 32959892]; mercury dibromide [PMID 26272509, 27188386]; methylmercury chloride [PMID 28001369]; phenylmercury acetate [PMID 26272509, 27188386]; triclosan [PMID 30510588].
ROBO3 is in a complex with RORA.